Drug: Abicipar pegol (USAN/INN)
KEGG drug D11517
Also called: Abicipar pegol (genetical recombination) (JAN)

## Properties
* Formula: C628H985N175O203S2 (C2H4O)n
* Type: Peptide
* Sequence: GSDLDKKLLE AARAGQDDEV RILMANGADV NARDSTGWTP LHLAAPWGHP EIVEVLLKNG ADVNAADFQG WTPLHLAAAV GHLEIVEVLL KYGADVNAQD KFGKTAFDIS IDNGNEDLAE ILQKAAGGGS GGGSC

## Efficacy
* Macular degeneration therapeutic agent

## Targets
* VEGFA

## Pathways of the targets
* VEGF signaling pathway (hsa04370)

## Classification
* Anatomical Therapeutic Chemical (ATC) classification > S SENSORY ORGANS > S01 OPHTHALMOLOGICALS > S01L OCULAR VASCULAR DISORDER AGENTS > S01LA Antineovascularisation agents > S01LA07 Abicipar pegol
* Target-based classification of drugs > Signaling molecules and receptors > Cytokines > Growth factors (RTK-binding) > VEGFA

## Comment
* Treatment of neovascular wet age-related macular degeneration and diabetic macular edema
* ATC code: S01LA07

## Cross-references
* CAS: 1327278-94-3
* PubChem: 384585493
